Curated chemical-gene interactions, Comparative Toxicogenomics Database
Organism: Homo sapiens

The compound binds to protein:
- MAOB (PMID 21075085)

The compound results in decreased activity of protein:
- MAOB (PMID 10626094)

Interactions in context:
- the compound binds to and results in decreased activity of MAOB protein (PMID 7816197)

Effects on cell and tissue processes:
- the compound affects regulation of blood pressure, in Blood (PMID 10626094)

Compound: lazabemide (MeSH C059303)
